Hydrogen sulfide biosynthesis in Tolumonas auensis (strain DSM 9187 / NBRC 110442 / TA 4)

Class: Sulfur metabolism

Sub-pathway: sulfite from sulfate
Step 1 of 3: Sulfate adenylyltransferase subunit 1, gene cysN (Tola_2544), UniProt C4LAG3, EC 2.7.7.4
  sulfate + ATP + H(+) = adenosine 5'-phosphosulfate + diphosphate [RHEA:18133]
  Function: With CysD forms the ATP sulfurylase (ATPS) that catalyzes the adenylation of sulfate producing adenosine 5'-phosphosulfate (APS) and diphosphate, the first enzymatic step in sulfur assimilation pathway. APS synthesis involves the formation of a high-energy phosphoric-sulfuric acid anhydride bond driven by GTP hydrolysis by CysN coupled to ATP hydrolysis by CysD.
  Evidence for the pathway: by sequence model

Sub-pathway: hydrogen sulfide from sulfite (NADPH route)
Step 1 of 1: Sulfite reductase [NADPH] hemoprotein beta-component, gene cysI (Tola_2354), UniProt C4L9J8, EC 1.8.1.2
  hydrogen sulfide + 3 NADP(+) + 3 H2O = sulfite + 3 NADPH + 4 H(+) [RHEA:13801]
  Cofactors: siroheme, [4Fe-4S] cluster
  Evidence for the pathway: by sequence model
